Somatostatin receptor type 5, agonist-induced
Homo sapiens, CORUM

Synonyms: SSTR5 homodimer
Functions: G protein-coupled receptor signaling pathway
Disease: Somatostatin receptors (SSTRs) are canonical G protein-coupled proteins (GPCRs) that play a role in metabolism, growth, and pathological conditions such as hormone disorders, neurological diseases, and cancers (PMID: 39116368).
Drugs: Somatostatin analogs, such as octreotide (OCT), lanreotide, and pasireotide, which function as somatostatin receptor ligands (SRLs), are the main drugs used for the treatment of acromegaly. These ligands are also used as important molecules for radiation therapy and imaging of neuroendocrine tumors (NETs) (PMID: 39116368).
Cell line: CHO-K1 cells
Purification: fluorescent resonance energy transfer
Reference: PMID 10713101

Subunits (1):
- SSTR5 (somatostatin receptor 5): Somatostatin receptor type 5; 2 copies
